HSD3B2: pathway-derived functional interactions
Reactome functional interaction network. Organism: Homo sapiens.

- HSD3B2 is acted on by [activation] CGA, LHB, POMC.